Snx30: innate immunity interactions
Curated in InnateDB. Organism: Mus musculus.

- Snx30 interacts with Irf8 (physical association; Snx30 dna). chromatin immunoprecipitation array, macrophage, ascites, PMID 21731497